A human gene variant entry

## Variations
- mutations; OmimVar: 160794

## Networks
- Cytoskeleton in muscle cells (nt06539)

## Diseases
- Distal arthrogryposis (H00811)
- Lethal congenital contractural syndrome (H00865)
- Congenital myopathy (H01810)

The variant described above: MYBPC1 mutation
KEGG variant 4604v1, Homo sapiens
Type: Loss of function
Gene: MYBPC1  myosin-binding protein C, slow-type isoform 3

## References
- Ha K et al. MYBPC1 mutations impair skeletal muscle function in zebrafish models of arthrogryposis. Hum Mol Genet 22:4967-77 (2013) doi:10.1093/hmg/ddt344
- Shashi V et al. Heterozygous variants in MYBPC1 are associated with an expanded neuromuscular phenotype beyond arthrogryposis. Hum Mutat 40:1115-1126 (2019) doi:10.1002/humu.23760
